Argininosuccinate synthase (gene ARGG, UniProt Q8E272, HMDBP12517); also called Citrulline--aspartate ligase

Organism: Streptococcus agalactiae 2603V/R
EC: 6.3.4.5
Domains: Arginosuc_synth (PF00764)

Reactions:
Adenosine triphosphate + Citrulline + L-Aspartic acid = Adenosine monophosphate + Pyrophosphate + Argininosuccinic acid (experimental data; R01954)

Associated metabolites:
Carbamoyl

Pathways:
Alanine, aspartate and glutamate metabolism (map00250); Arginine biosynthesis (map00220); Biosynthesis of amino acids (map01230); Biosynthesis of secondary metabolites (map01110); L-arginine biosynthesis

Gene Ontology:
Biological process: arginine biosynthetic process
Cellular component: cytoplasm
Molecular function: ATP binding; argininosuccinate synthase activity

References:
PMID 12200547